perfluorooctanoic acid
Chrysemys picta, Comparative Toxicogenomics Database, MeSH C023036

Interactions in context:
- perfluorooctanoic acid binds to and results in increased activity of ESR1 protein (PMID 33049310)
